stu-14 (WB:WBGene00006299)
GO-CAM causal activity model. Organism: Caenorhabditis elegans.

Annotated activities:
- WBGene00006299 acts causally upstream of or within embryo development ending in birth or egg hatching [mutant phenotype: PMID 9649522]
- WBGene00006299 acts causally upstream of or within mitotic cell cycle [mutant phenotype: PMID 9649522]